Reaction: PMF [side 1] + Isolecyl-Tryptophanyl-Tyrosine [side 1] = PMF [side 2] + Isolecyl-Tryptophanyl-Tyrosine [side 2]
Mass and charge balanced. Transport between compartments.

The same reaction in each source database:
- BiGG: H+ [cytosol] + Isolecyl-Tryptophanyl-Tyrosine [cytosol] = H+ [extracellular] + Isolecyl-Tryptophanyl-Tyrosine [extracellular]

Names: Transport of IleTrptyr, Extracellular

Source identifiers: BiGG ILETRPTYRt
MetaNetX MNXR158997
